A drug

[Properties]
  Formula: C24H28N4O6. HCl
  Exact mass: 504.1776
  Mol weight: 504.96

[Efficacy]
  Antithrombotic, Platelet aggregation inhibitor, Glycoprotein IIb/IIIa receptor antagonist

[Targets]
  ITGA2B/ITGB3

[Pathways of the targets]
  Focal adhesion (hsa04510)
  ECM-receptor interaction (hsa04512)

[Class]
  Blood modifier agent
  DG01811  Fibrinogen receptor antagonist

Name of this drug: Lamifiban hydrochloride (USAN)
KEGG drug D04660

[Classification]
  Drug groups > Blood modifier agent > DG01811  Fibrinogen receptor antagonist > DG01420  Lamifiban
  Target-based classification of drugs > Cell surface molecules and ligands > Cell adhesion molecules: other families > Integrins > ITGA2B/ITGB3

[Comment]
  Fibrinogen receptor antagonist
  Chemical structure group: DG01420

[Cross-references]
  CAS: 243835-65-6
  PubChem: 47206503
  LigandBox: D04660
